Candidate Homo sapiens genes, from OCR of the figure and alias matching: IFNG, JAK1, TYK2, JAK2, STAT1, STAT2, IFNAR1, IFNAR2, IFNGR1, IFNGR2
Candidate Mus musculus genes, from OCR of the figure and alias matching: Ifna, Ifng, Jak1, Tyk2, Jak2, Stat1, Stat2, Ifnar1, Ifnar2, Ifngr1, Ifngr2

Caption: Shows the schematic presentation of the IFN-α/β and IFNγ receptors linked to the Jaks for the TO-VS-IFN/SAV3 and TO-VS-SAV3. In pathway A, the IFN-α/β binds Jak1 and Tyk2 receptor subunits linked to Stats 1 and 2, followed by a pathway that translocates the phophorylated Stats into nucleus. In pathway B, the IFNγ receptor is shown to bind to Jaks 1 and 2, which are linked to Stat1 and the phosphorylated Stats are shown to translocate to the nucleus. Based on data shown in Table , the TO-VS-IFN/SAV3 uses both pathways A and B using the IFN-α/β and IFNγ ligands while the TO-VS-SAV3 only uses pathway A using the IFN-α/β ligand. This model is adapted from IFN-receptor signaling pathways for the Jak/stat pathway in higher vertebrates [, , ]
Paper: A de novo transcriptome analysis shows that modulation of the JAK-STAT signaling pathway by salmonid alphavirus subtype 3 favors virus replication in macrophage/dendritic-like TO-cells. Cheng Xu, et al. BMC Genomics. 2016;17:390. PMC4878077, F4
Pathway figure: Shows the schematic presentation of the IFNA/B and IFNG receptors linked to the Jaks for the TO-VS-IFN/SAV3 and TO-VS-SAV3
